Shared mechanisms and crosstalk of COVID-19 and osteoporosis via vitamin D
Shared mechanisms and crosstalk of COVID-19 and osteoporosis via vitamin D. Fei Liu, et al. Sci Rep. 2022;12:18147. PMC9614744, F8

MAPK signaling pathway. The mechanism of action of the MAPK signaling pathway that has been identified so far.

Possible Homo sapiens genes, matched automatically to the figure's text: FAS, CD14, GRB2, GAL, TRAF6, TRAF2, DAXX, DAO, TAB2, ECSIT, ASIC2, APMAP, MIF, NLK, ELK1, MAZ, MAX
Possible Mus musculus genes, matched automatically to the figure's text: Fas, Cd14, Grb2, Gal, Traf6, Traf2, Daxx, Dao, Tab2, Ecsit, tp, Asic2, Apk, App, ap, Apmap, Mif, Nlk, Elk1, Maz, Max
